2,4,2',4'-tetrachlorobiphenyl
Mytilus galloprovincialis, Comparative Toxicogenomics Database, MeSH C035976

2,4,2',4'-tetrachlorobiphenyl results in increased phosphorylation of protein:
- MAPK8, STAT5A (PMID 12711418)
